Organism: Homo sapiens

Regulation collected from pathway and interaction resources:
- BIRC6+RPS27A complex activates [this gene product] [SIGNOR; PMID 34199813]
- BIRC6+UBA52 complex activates [this gene product] [SIGNOR; PMID 34199813]
- BIRC6+UBB complex activates [this gene product] [SIGNOR; PMID 34199813]
- BIRC6+UBC complex activates [this gene product] [SIGNOR; PMID 34199813]
- RPS27A+UBE2A complex activates [this gene product] [SIGNOR; PMID 34199813]
- RPS27A+UBE2B complex activates [this gene product] [SIGNOR; PMID 34199813]
- RPS27A+UBE2C complex activates [this gene product] [SIGNOR; PMID 34199813]
- RPS27A+UBE2D1 complex activates [this gene product] [SIGNOR; PMID 34199813]
- RPS27A+UBE2D2 complex activates [this gene product] [SIGNOR; PMID 34199813]
- RPS27A+UBE2D3 complex activates [this gene product] [SIGNOR; PMID 34199813]
- RPS27A+UBE2D4 complex activates [this gene product] [SIGNOR; PMID 34199813]
- RPS27A+UBE2E1 complex activates [this gene product] [SIGNOR; PMID 34199813]
- RPS27A+UBE2E2 complex activates [this gene product] [SIGNOR; PMID 34199813]
- RPS27A+UBE2E3 complex activates [this gene product] [SIGNOR; PMID 34199813]
- RPS27A+UBE2G1 complex activates [this gene product] [SIGNOR; PMID 34199813]
- RPS27A+UBE2G2 complex activates [this gene product] [SIGNOR; PMID 34199813]
- RPS27A+UBE2H complex activates [this gene product] [SIGNOR; PMID 34199813]
- RPS27A+UBE2I complex activates [this gene product] [SIGNOR; PMID 34199813]
- RPS27A+UBE2J1 complex activates [this gene product] [SIGNOR; PMID 34199813]
- RPS27A+UBE2J2 complex activates [this gene product] [SIGNOR; PMID 34199813]
- RPS27A+UBE2K complex activates [this gene product] [SIGNOR; PMID 34199813]
- RPS27A+UBE2L3 complex activates [this gene product] [SIGNOR; PMID 34199813]
- RPS27A+UBE2L5 complex activates [this gene product] [SIGNOR; PMID 34199813]
- RPS27A+UBE2L6 complex activates [this gene product] [SIGNOR; PMID 34199813]
- RPS27A+UBE2M complex activates [this gene product] [SIGNOR; PMID 34199813]
- RPS27A+UBE2N complex activates [this gene product] [SIGNOR; PMID 34199813]
- RPS27A+UBE2NL complex activates [this gene product] [SIGNOR; PMID 34199813]
- RPS27A+UBE2Q1 complex activates [this gene product] [SIGNOR; PMID 34199813]
- RPS27A+UBE2Q2 complex activates [this gene product] [SIGNOR; PMID 34199813]
- RPS27A+UBE2R2 complex activates [this gene product] [SIGNOR; PMID 34199813]
- RPS27A+UBE2S complex activates [this gene product] [SIGNOR; PMID 34199813]
- RPS27A+UBE2T complex activates [this gene product] [SIGNOR; PMID 34199813]
- RPS27A+UBE2U complex activates [this gene product] [SIGNOR; PMID 34199813]
- RPS27A+UBE2V1 complex activates [this gene product] [SIGNOR; PMID 34199813]
- RPS27A+UBE2V2 complex activates [this gene product] [SIGNOR; PMID 34199813]
- RPS27A+UBE2W complex activates [this gene product] [SIGNOR; PMID 34199813]
- RPS27A+UBE2Z complex activates [this gene product] [SIGNOR; PMID 34199813]
- UBA52+UBE2A complex activates [this gene product] [SIGNOR; PMID 34199813]
- UBA52+UBE2B complex activates [this gene product] [SIGNOR; PMID 34199813]
- UBA52+UBE2C complex activates [this gene product] [SIGNOR; PMID 34199813]
- UBA52+UBE2D1 complex activates [this gene product] [SIGNOR; PMID 34199813]
- UBA52+UBE2D2 complex activates [this gene product] [SIGNOR; PMID 34199813]
- UBA52+UBE2D3 complex activates [this gene product] [SIGNOR; PMID 34199813]
- UBA52+UBE2D4 complex activates [this gene product] [SIGNOR; PMID 34199813]
- UBA52+UBE2E1 complex activates [this gene product] [SIGNOR; PMID 34199813]
- UBA52+UBE2E2 complex activates [this gene product] [SIGNOR; PMID 34199813]
- UBA52+UBE2E3 complex activates [this gene product] [SIGNOR; PMID 34199813]
- UBA52+UBE2G1 complex activates [this gene product] [SIGNOR; PMID 34199813]
- UBA52+UBE2G2 complex activates [this gene product] [SIGNOR; PMID 34199813]
- UBA52+UBE2H complex activates [this gene product] [SIGNOR; PMID 34199813]
- UBA52+UBE2I complex activates [this gene product] [SIGNOR; PMID 34199813]
- UBA52+UBE2J1 complex activates [this gene product] [SIGNOR; PMID 34199813]
- UBA52+UBE2J2 complex activates [this gene product] [SIGNOR; PMID 34199813]
- UBA52+UBE2K complex activates [this gene product] [SIGNOR; PMID 34199813]
- UBA52+UBE2L3 complex activates [this gene product] [SIGNOR; PMID 34199813]
- UBA52+UBE2L5 complex activates [this gene product] [SIGNOR; PMID 34199813]
- UBA52+UBE2L6 complex activates [this gene product] [SIGNOR; PMID 34199813]
- UBA52+UBE2M complex activates [this gene product] [SIGNOR; PMID 34199813]
- UBA52+UBE2N complex activates [this gene product] [SIGNOR; PMID 34199813]
- UBA52+UBE2NL complex activates [this gene product] [SIGNOR; PMID 34199813]
- UBA52+UBE2Q1 complex activates [this gene product] [SIGNOR; PMID 34199813]
- UBA52+UBE2Q2 complex activates [this gene product] [SIGNOR; PMID 34199813]
- UBA52+UBE2R2 complex activates [this gene product] [SIGNOR; PMID 34199813]
- UBA52+UBE2S complex activates [this gene product] [SIGNOR; PMID 34199813]
- UBA52+UBE2T complex activates [this gene product] [SIGNOR; PMID 34199813]
- UBA52+UBE2U complex activates [this gene product] [SIGNOR; PMID 34199813]
- UBA52+UBE2V1 complex activates [this gene product] [SIGNOR; PMID 34199813]
- UBA52+UBE2V2 complex activates [this gene product] [SIGNOR; PMID 34199813]
- UBA52+UBE2W complex activates [this gene product] [SIGNOR; PMID 34199813]
- UBA52+UBE2Z complex activates [this gene product] [SIGNOR; PMID 34199813]
- UBB+UBE2A complex activates [this gene product] [SIGNOR; PMID 34199813]
- UBB+UBE2B complex activates [this gene product] [SIGNOR; PMID 34199813]
- UBB+UBE2C complex activates [this gene product] [SIGNOR; PMID 34199813]
- UBB+UBE2D1 complex activates [this gene product] [SIGNOR; PMID 34199813]
- UBB+UBE2D2 complex activates [this gene product] [SIGNOR; PMID 34199813]
- UBB+UBE2D3 complex activates [this gene product] [SIGNOR; PMID 34199813]
- UBB+UBE2D4 complex activates [this gene product] [SIGNOR; PMID 34199813]
- UBB+UBE2E1 complex activates [this gene product] [SIGNOR; PMID 34199813]
- UBB+UBE2E2 complex activates [this gene product] [SIGNOR; PMID 34199813]
- UBB+UBE2E3 complex activates [this gene product] [SIGNOR; PMID 34199813]
- UBB+UBE2G1 complex activates [this gene product] [SIGNOR; PMID 34199813]
- UBB+UBE2G2 complex activates [this gene product] [SIGNOR; PMID 34199813]
- UBB+UBE2H complex activates [this gene product] [SIGNOR; PMID 34199813]
- UBB+UBE2I complex activates [this gene product] [SIGNOR; PMID 34199813]
- UBB+UBE2J1 complex activates [this gene product] [SIGNOR; PMID 34199813]
- UBB+UBE2J2 complex activates [this gene product] [SIGNOR; PMID 34199813]
- UBB+UBE2K complex activates [this gene product] [SIGNOR; PMID 34199813]
- UBB+UBE2L3 complex activates [this gene product] [SIGNOR; PMID 34199813]
- UBB+UBE2L5 complex activates [this gene product] [SIGNOR; PMID 34199813]
- UBB+UBE2L6 complex activates [this gene product] [SIGNOR; PMID 34199813]
- UBB+UBE2M complex activates [this gene product] [SIGNOR; PMID 34199813]
- UBB+UBE2N complex activates [this gene product] [SIGNOR; PMID 34199813]
- UBB+UBE2NL complex activates [this gene product] [SIGNOR; PMID 34199813]
- UBB+UBE2Q1 complex activates [this gene product] [SIGNOR; PMID 34199813]
- UBB+UBE2Q2 complex activates [this gene product] [SIGNOR; PMID 34199813]
- UBB+UBE2R2 complex activates [this gene product] [SIGNOR; PMID 34199813]
- UBB+UBE2S complex activates [this gene product] [SIGNOR; PMID 34199813]
- UBB+UBE2T complex activates [this gene product] [SIGNOR; PMID 34199813]
- UBB+UBE2U complex activates [this gene product] [SIGNOR; PMID 34199813]
- UBB+UBE2V1 complex activates [this gene product] [SIGNOR; PMID 34199813]
- UBB+UBE2V2 complex activates [this gene product] [SIGNOR; PMID 34199813]
- UBB+UBE2W complex activates [this gene product] [SIGNOR; PMID 34199813]
- UBB+UBE2Z complex activates [this gene product] [SIGNOR; PMID 34199813]
- UBC+UBE2A complex activates [this gene product] [SIGNOR; PMID 34199813]
- UBC+UBE2B complex activates [this gene product] [SIGNOR; PMID 34199813]
- UBC+UBE2C complex activates [this gene product] [SIGNOR; PMID 34199813]
- UBC+UBE2D1 complex activates [this gene product] [SIGNOR; PMID 34199813]
- UBC+UBE2D2 complex activates [this gene product] [SIGNOR; PMID 34199813]
- UBC+UBE2D3 complex activates [this gene product] [SIGNOR; PMID 34199813]
- UBC+UBE2D4 complex activates [this gene product] [SIGNOR; PMID 34199813]
- UBC+UBE2E1 complex activates [this gene product] [SIGNOR; PMID 34199813]
- UBC+UBE2E2 complex activates [this gene product] [SIGNOR; PMID 34199813]
- UBC+UBE2E3 complex activates [this gene product] [SIGNOR; PMID 34199813]
- UBC+UBE2G1 complex activates [this gene product] [SIGNOR; PMID 34199813]
- UBC+UBE2G2 complex activates [this gene product] [SIGNOR; PMID 34199813]
- UBC+UBE2H complex activates [this gene product] [SIGNOR; PMID 34199813]
- UBC+UBE2I complex activates [this gene product] [SIGNOR; PMID 34199813]
- UBC+UBE2J1 complex activates [this gene product] [SIGNOR; PMID 34199813]
- UBC+UBE2J2 complex activates [this gene product] [SIGNOR; PMID 34199813]
- UBC+UBE2K complex activates [this gene product] [SIGNOR; PMID 34199813]
- UBC+UBE2L3 complex activates [this gene product] [SIGNOR; PMID 34199813]
- UBC+UBE2L5 complex activates [this gene product] [SIGNOR; PMID 34199813]
- UBC+UBE2L6 complex activates [this gene product] [SIGNOR; PMID 34199813]
- UBC+UBE2M complex activates [this gene product] [SIGNOR; PMID 34199813]
- UBC+UBE2N complex activates [this gene product] [SIGNOR; PMID 34199813]
- UBC+UBE2NL complex activates [this gene product] [SIGNOR; PMID 34199813]
- UBC+UBE2Q1 complex activates [this gene product] [SIGNOR; PMID 34199813]
- UBC+UBE2Q2 complex activates [this gene product] [SIGNOR; PMID 34199813]
- UBC+UBE2R2 complex activates [this gene product] [SIGNOR; PMID 34199813]
- UBC+UBE2S complex activates [this gene product] [SIGNOR; PMID 34199813]
- UBC+UBE2T complex activates [this gene product] [SIGNOR; PMID 34199813]
- UBC+UBE2U complex activates [this gene product] [SIGNOR; PMID 34199813]
- UBC+UBE2V1 complex activates [this gene product] [SIGNOR; PMID 34199813]
- UBC+UBE2V2 complex activates [this gene product] [SIGNOR; PMID 34199813]
- UBC+UBE2W complex activates [this gene product] [SIGNOR; PMID 34199813]
- UBC+UBE2Z complex activates [this gene product] [SIGNOR; PMID 34199813]
- STAT6 (Signal transducer and activator of transcription 6) regulates transcription of [this gene product] [PAZAR; PMID 21828071]
- Small molecules without a cited paper, each acts on [this gene product]: 148124, 60750 [CancerDrugsDB]
- Binding partners, no direction known: CENPT [HPRD, SPIKE; PMID 16169070]; DBI [HPRD, SPIKE; PMID 16169070, 17145710]; FOXR1 [HuRI, IntAct; PMID 25416956, 31515488, 32296183]; NTAQ1 [HuRI, IntAct; PMID 25416956, 32296183]; [this gene product] [HINT, HuRI, IntAct; PMID 14501115, 26514574, 25416956, 32296183]; TXN2 [HuRI, IntAct; PMID 25416956, 32296183]; ZNF232 [HuRI, IntAct; PMID 25416956, 32296183]

Intercellular roles and location: intracellular

Target: PPCDC
Identifier: Q96CD2
Protein name: Phosphopantothenoylcysteine decarboxylase